Compound: Nocardicin A
KEGG compound C01941

## Properties
  Formula: C23H24N4O9
  Exact mass: 500.1543
  Mol weight: 500.46
  Sequence: 0 D-Hpg  1 Ser  2 D-Hpg
  Type: NRP
  Organism: Nocardia uniformis subsp. tsuyamanensis
  Gene: nocA [UP:Q5J1Q7]; nocB [UP:Q5J1Q6]

## Reactions
  Isonocardicin A <=> Nocardicin A (R03073, EC 5.1.1.14)
  Nocardicin C + 4 Reduced ferredoxin + 4 H+ + 2 Oxygen <=> Nocardicin A + 4 Oxidized ferredoxin + 3 H2O (R10882, EC 1.14.15.43, 1.14.13.-)
  2'-N,N-Dihydroxynocardicin C <=> Nocardicin A + H2O (R13425, EC 1.14.15.43)

## Pathways
  Monobactam biosynthesis (map00261)
  Metabolic pathways (map01100)
  Biosynthesis of secondary metabolites (map01110)
  Cephalosporins - parenteral agents (map07012)

## Modules
  Nocardicin A biosynthesis, L-pHPG + arginine + serine => nocardicin A (M00736)

## Classification
  Compounds with biological roles > Antibiotics > beta-Lactams > Monobactams
  Secondary metabolites in pathway maps [br08011.html] > Biosynthetic pathways and modules of secondary metabolites

## Cross-references
  CAS: 39391-39-4
  PubChem: 5045
  ChEBI: 17711
  KNApSAcK: C00018088
  J-GLOBAL: J17.397E
